Pathway: tRNA-queuosine biosynthesis
Organism: Burkholderia mallei (strain NCTC 10247)

Class: tRNA modification

Member: S-adenosylmethionine:tRNA ribosyltransferase-isomerase, gene queA (BMA10247_2574), UniProt A3MPB4, EC 2.4.99.17
  7-aminomethyl-7-carbaguanosine(34) in tRNA + S-adenosyl-L-methionine = epoxyqueuosine(34) in tRNA + adenine + L-methionine + 2 H(+) [RHEA:32155]
  Location: Cytoplasm
  Function: Transfers and isomerizes the ribose moiety from AdoMet to the 7-aminomethyl group of 7-deazaguanine (preQ1-tRNA) to give epoxyqueuosine (oQ-tRNA).
  Evidence for the pathway: by sequence model
Member: NADPH-dependent 7-cyano-7-deazaguanine reductase, gene queF (BMA10247_2391), UniProt A3MNT1, EC 1.7.1.13
  7-aminomethyl-7-carbaguanine + 2 NADP(+) = 7-cyano-7-carbaguanine + 2 NADPH + 3 H(+) [RHEA:13409]
  Location: Cytoplasm
  Function: Catalyzes the NADPH-dependent reduction of 7-cyano-7-deazaguanine (preQ0) to 7-aminomethyl-7-deazaguanine (preQ1).
  Evidence for the pathway: by sequence model
